Pathway figure: Differential sorting of nephrin along endocytic pathways is shown
Paper: Phosphorylation of Nephrin Triggers Its Internalization by Raft-Mediated Endocytosis. Xiao-Song Qin, et al. J Am Soc Nephrol. 2009 Dec;20(12):2534-2545. PMC2794235, F8
Automatic matches of the figure's words to Homo sapiens gene names (unchecked): ACTG2, CLTA, ACTG1, ACTC1, ACTB, ACTA1, FYN, ACTA2, CLTC, CLTB

Caption: A model for differential sorting of nephrin along endocytic pathways is shown. (A) The SD is composed of the backbone nephrin, signaling molecules (e.g., Fyn), and scaffold proteins (podocin), all of which reside individually in membrane microdomains. (B) Clustering of nephrin induces coalescence of microdomains that in turn leads to selective recruitment of the signaling components for its own tyrosine phosphorylation. Podocin facilitates the formation of a signaling platform and stabilizes the SD complex by linking it to the actin cytoskeleton of foot processes. (C) In the steady state, cell surface nephrin comprises two distinct membrane pools of raft and nonraft compartments. Most of the raft-resident nephrin molecules are organized into a largely immobile lipid–protein supercomplex in a dephosphorylated form, and they turn over at a slow rate in the foot processes. Clathrin-mediated machinery captures the membrane compartments spatially at random, irrespective of their raft association, and internalizes them quickly at a constant rate. β-Arrestin 2 preferentially binds to the nonraft, dephosphorylated nephrin form and directs it toward the CME pathway. This pathway ensures fast and continuous replacement of surface nephrin from a reservoir of its intracellular vesicles, thereby maintaining its steady-state surface expression level. Conversely, the nephrin residing within the functional signaling platform is internalized via a distinct, raft-enriched endocytic structure that traffics at a slower rate (the RME pathway). This pathway specifically internalizes the signal-activated domains containing phosphorylated nephrin, which in turn removes the signaling microdomains from the cell surface (in a “shut-off” feedback loop). The RME therefore enables a finely tuned, spatiotemporal sequestering of the SD complex by minimizing unnecessary breakdown of the signaling platforms. Such cooperation between signaling and endocytosis is particularly important when podocytes assemble a new SD complex (e.g., during development and the remodeling processes that follow injury).
